FCGR2B (Homo sapiens): relations recorded in PhosphoSitePlus

FCGR2B has its phosphorylation controlled by BLK [PMID 8756631, 10704309]; FYN [PMID 8756631, 10704309]; LYN [PMID 8756631, 10704309].